Pathway: Sphingolipid metabolism
Organism: Sus scrofa (Pig)

Class: Sphingolipid metabolism

Member: Beta-1,4-galactosyltransferase 5, gene B4GALT5, UniProt A0A1S6M251, EC 2.4.1.-, 2.4.1.274
  a beta-D-glucosyl-(1<->1')-N-acylsphing-4-enine + UDP-alpha-D-galactose => a beta-D-Gal-(1->4)-beta-D-Glc-(1<->1)-Cer(d18:1(4E)) + UDP + H(+) [RHEA:31495]
  Cofactors: Mn(2+)
  Location: Golgi apparatus, Golgi stack membrane; Single-pass type II membrane protein. Golgi apparatus
Member: Lysosomal acid glucosylceramidase, gene GBA1, UniProt Q70KH2, EC 3.2.1.45, 2.4.1.-, 3.2.1.-, 3.2.1.46
  a beta-D-glucosyl-(1<->1')-N-acylsphing-4-enine + H2O => an N-acylsphing-4-enine + D-glucose [RHEA:13269]
  a beta-D-galactosyl-(1<->1')-N-acylsphing-4-enine + H2O => D-galactose + an N-acylsphing-4-enine [RHEA:14297]
  cholesteryl 3-beta-D-glucoside + H2O => cholesterol + D-glucose [RHEA:11956]
  a beta-D-glucosyl-(1<->1')-N-acylsphing-4-enine + cholesterol <=> cholesteryl 3-beta-D-glucoside + an N-acylsphing-4-enine [RHEA:58264]
  beta-D-glucosyl-N-(9Z-octadecenoyl)-sphing-4E-enine + cholesterol <=> N-(9Z-octadecenoyl)-sphing-4-enine + cholesteryl 3-beta-D-glucoside [RHEA:58324]
  beta-D-glucosyl-N-octanoylsphing-4E-enine + cholesterol <=> N-octanoylsphing-4-enine + cholesteryl 3-beta-D-glucoside [RHEA:70303]
  beta-D-glucosyl-N-dodecanoylsphing-4-enine + cholesterol <=> N-dodecanoylsphing-4-enine + cholesteryl 3-beta-D-glucoside [RHEA:70307]
  beta-D-glucosyl-(1<->1)-N-octadecanoylsphing-4-enine + cholesterol <=> cholesteryl 3-beta-D-glucoside + N-octadecanoylsphing-4-enine [RHEA:70311]
  beta-D-glucosyl-(1<->1')-N-(15Z-tetracosenoyl)-sphing-4-enine + cholesterol <=> N-(15Z-tetracosenoyl)-sphing-4-enine + cholesteryl 3-beta-D-glucoside [RHEA:70315]
  a beta-D-galactosyl-(1<->1')-N-acylsphing-4-enine + cholesterol <=> cholesteryl 3-beta-D-galactoside + an N-acylsphing-4-enine [RHEA:70235]
  1-(beta-D-galactosyl)-N-dodecanoylsphing-4-enine + cholesterol <=> cholesteryl 3-beta-D-galactoside + N-dodecanoylsphing-4-enine [RHEA:70255]
  a beta-D-xylosyl-(1<->1')-N-acylsphing-4-enine + cholesterol => cholesteryl 3-beta-D-xyloside + an N-acylsphing-4-enine [RHEA:70239]
  beta-D-xylosyl-(1<->1')-N-(9Z-octadecenoyl)-sphing-4-enine + cholesterol => cholesteryl 3-beta-D-xyloside + N-(9Z-octadecenoyl)-sphing-4-enine [RHEA:70251]
  Location: Lysosome membrane; Peripheral membrane protein; Lumenal side
  Evidence for the pathway: by similarity
Member: Phosphatidylcholine:ceramide cholinephosphotransferase 1, gene SGMS1, UniProt A0AAS4, EC 2.7.8.27, 2.7.8.48, 3.1.4.3, 3.1.4.62
  an N-acylsphing-4-enine + a 1,2-diacyl-sn-glycero-3-phosphocholine <=> a sphingomyelin + a 1,2-diacyl-sn-glycerol [RHEA:18765]
  1-(9Z-octadecenoyl)-2-acyl-sn-3-glycerol + a sphingomyelin <=> a 1-(9Z-octadecenoyl)-2-acyl-sn-glycero-3-phosphocholine + an N-acylsphing-4-enine [RHEA:43320]
  N-hexadecanoylsphinganine + a 1,2-diacyl-sn-glycero-3-phosphocholine <=> N-hexadecanoyl-sphinganine-1-phosphocholine + a 1,2-diacyl-sn-glycerol [RHEA:41796]
  N-hexadecanoyl-(4R)-hydroxysphinganine + a 1,2-diacyl-sn-glycero-3-phosphocholine <=> N-hexadecanoyl-(4R)-hydroxysphinganine-phosphocholine + a 1,2-diacyl-sn-glycerol [RHEA:42140]
  a 1,2-diacyl-sn-glycero-3-phosphocholine + H2O => phosphocholine + a 1,2-diacyl-sn-glycerol + H(+) [RHEA:10604]
  a 1,2-diacyl-sn-glycero-3-phosphoethanolamine + H2O => phosphoethanolamine + a 1,2-diacyl-sn-glycerol + H(+) [RHEA:78951]
  an N-acylsphing-4-enine + a 1,2-diacyl-sn-glycero-3-phosphoethanolamine => an N-acylsphing-4-enine 1-phosphoethanolamine + a 1,2-diacyl-sn-glycerol [RHEA:36079]
  1,2-diacyl-glycero-3-phosphocholine + an N-acylsphing-4-enine => a sphingomyelin + a 1,2-diacylglycerol [RHEA:41460]
  1-hexadecanoyl-2-(9Z-octadecenoyl)-sn-glycero-3-phosphocholine + H2O => 1-hexadecanoyl-2-(9Z-octadecenoyl)-sn-glycerol + phosphocholine + H(+) [RHEA:78939]
  1,2-di-(9Z-octadecenoyl)-sn-glycero-3-phosphocholine + H2O => 1,2-di-(9Z-octadecenoyl)-sn-glycerol + phosphocholine + H(+) [RHEA:78947]
  1-hexadecanoyl-2-(9Z-octadecenoyl)-sn-glycero-3-phosphoethanolamine + H2O => 1-hexadecanoyl-2-(9Z-octadecenoyl)-sn-glycerol + phosphoethanolamine + H(+) [RHEA:86395]
  Location: Golgi apparatus membrane; Multi-pass membrane protein
  Evidence for the pathway: by similarity
